Organism: Aquarana catesbeiana (American bullfrog) (Rana catesbeiana)

Member: Dehydrogenase/reductase SDR family member 6, gene bdh2, UniProt C1C4R8, EC 1.1.1.-, 1.1.1.30, 1.1.1.104
  4-oxo-L-proline + NADH + H(+) => cis-4-hydroxy-L-proline + NAD(+) [RHEA:13601]
  (R)-3-hydroxybutanoate + NAD(+) = acetoacetate + NADH + H(+) [RHEA:20521]
  Location: Cytoplasm
  Function: NAD(H)-dependent dehydrogenase/reductase with a preference for cyclic substrates (By similarity). Catalyzes stereoselective conversion of 4-oxo-L-proline to cis-4-hydroxy-L-proline, likely a detoxification mechanism for ketoprolines (By similarity). Mediates the formation of 2,5-dihydroxybenzoate (2,5-DHBA), a siderophore that chelates free cytoplasmic iron, thereby regulating iron transport and homeostasis while protecting cells against free radical-induced oxidative stress. The iron-siderophore complex is imported into mitochondria, providing an iron source for mitochondrial metabolic processes in particular heme synthesis (By similarity). May act as a 3-hydroxybutyrate dehydrogenase (By similarity).
  Evidence for the pathway: by similarity

Pathway: Amino-acid metabolism in Aquarana catesbeiana (American bullfrog) (Rana catesbeiana).
